Pathway figure: LPA-induced MIP-2 production depends on Bcl10
Paper: Bcl10 plays a critical role in NF-κB activation induced by G protein-coupled receptors. Donghai Wang, et al. Proc Natl Acad Sci U S A. 2007 Jan 2;104(1):145-150. PMC1765424, Fig. 6

Caption: LPA-induced MIP-2 production depends on Bcl10. (A) Bcl10+/− or Bcl10−/− MEF cells were subcultured into 10-cm dishes in DMEM supplemented with 10% FCS and antibiotics for 48 h. The cell cultures were stimulated with or without LPA for another 24 h. Cultured media were collected and cleared by centrifugation for ELISA analysis. MIP-2 level was determined by using the MIP-2 Quantikine kit from R&D Systems. Med, medium. (B) A schematic model of GPCR-induced and T cell receptor (TCR)-induced signaling cascades. In the GPCR pathway, proximal signaling events lead to activation of PKC, which, in turn, may regulate CARMA3 and Bcl10. The activated CARMA3 and Bcl10 may directly or indirectly regulate the IKK complex. In contrast, in the TCR pathway, PKC phosphorylates CARMA1, which induces the formation of the CARMA1–Bcl10–MALT1 complex, leading to activation of the IKK complex.
